Adenosine in an organism that the file does not name
Subsystem of OptFlux repository model iBif452, a genome-scale metabolic model of an organism that the file does not name. It holds 1 reaction and 1 gene.

1. adenosine transport in via proton symport (periplasm) (ADNt2pp)
   Sodium_Na [extraorganism] + Adenosine_C10H13N5O4 [extraorganism] -> Sodium_Na [cytosol] + Adenosine_C10H13N5O4 [cytosol]
   Genes: BIFADO_00093 Closed in the default model.